RHEA:15757: homoserine dehydrogenase

Enzyme classification: EC 1.1.1.3, homoserine dehydrogenase
Equation: L-homoserine + NAD(+) = L-aspartate 4-semialdehyde + NADH + H(+)
Participants:
- L-homoserine [L-homoserine zwitterion]: CHEBI:57476; formula C4H9NO3, charge 0; SMILES [NH3+][C@@H](CCO)C(=O)[O-]
- NAD(+) [NAD(1−)]: CHEBI:57540; formula C21H26N7O14P2, charge -1; SMILES NC(=O)c1ccc[n+]([C@@H]2O[C@H](COP(=O)([O-])OP(=O)([O-])OC[C@H]3O[C@@H](n4cnc5c(N)ncnc54)[C@H](O)[C@@H]3O)[C@@H](O)[C@H]2O)c1
- L-aspartate 4-semialdehyde [L-aspartic acid 4-semialdehyde zwitterion]: CHEBI:537519; formula C4H7NO3, charge 0; SMILES [NH3+][C@@H](CC=O)C(=O)[O-]
- NADH [NADH(2−)]: CHEBI:57945; formula C21H27N7O14P2, charge -2; SMILES NC(=O)C1=CN([C@@H]2O[C@H](COP(=O)([O-])OP(=O)([O-])OC[C@H]3O[C@@H](n4cnc5c(N)ncnc54)[C@H](O)[C@@H]3O)[C@@H](O)[C@H]2O)C=CC1
- H(+) [hydron]: CHEBI:15378; formula H, charge 1; SMILES [H+]
Reaction SMILES (left to right): [NH3+][C@@H](CCO)C(=O)[O-].NC(=O)C1=CC=C[N+]([C@@H]2O[C@H](COP(=O)([O-])OP(=O)([O-])OC[C@H]3O[C@@H](N4C=NC5=C4N=CN=C5N)[C@H](O)[C@@H]3O)[C@@H](O)[C@H]2O)=C1>>[H]C(=O)C[C@H]([NH3+])C(=O)[O-].NC(=O)C1=CN([C@@H]2O[C@H](COP(=O)([O-])OP(=O)([O-])OC[C@H]3O[C@@H](N4C=NC5=C4N=CN=C5N)[C@H](O)[C@@H]3O)[C@@H](O)[C@H]2O)C=CC1.[H+]
Status: approved, chemically balanced.
Gene Ontology function: GO:0004022 alcohol dehydrogenase (NAD+) activity
Cross-references: EcoCyc HOMOSERDEHYDROG-RXN; MetaCyc HOMOSERDEHYDROG-RXN; KEGG R01773
Specific form of: a primary alcohol + NAD(+) = an aldehyde + NADH + H(+) (RHEA:10736)

Enzymes curated in Swiss-Prot (34 proteins, 30 organisms):
- Arabidopsis thaliana (Mouse-ear cress): AKHSDH2, Bifunctional aspartokinase/homoserine dehydrogenase 2, chloroplastic (O81852; by similarity); AKHSDH1, Bifunctional aspartokinase/homoserine dehydrogenase 1, chloroplastic (Q9SA18; physiological direction right-to-left; experimental; PMID:16216875)
- Corynebacterium glutamicum (strain ATCC 13032 / DSM 20300 / JCM 1318 / BCRC 11384 / CCUG 27702 / LMG 3730 / NBRC 12168 / NCIMB 10025 / NRRL B-2784 / 534): hom, Homoserine dehydrogenase (P08499; physiological direction right-to-left; experimental; PMID:1743520, PMID:4394351)
- Neisseria gonorrhoeae (strain ATCC 700825 / FA 1090): NGO_0779, Homoserine dehydrogenase (Q5F8J4; physiological direction right-to-left; experimental; PMID:34022392)
- Pseudomonas alvandae (Pseudomonas canavaninivorans): JFQ02_09240, NAD(+)-dependent homoserine dehydrogenase (P0DXC5; physiological direction left-to-right; experimental; PMID:36320885)
- Pyrococcus horikoshii (strain ATCC 700860 / DSM 12428 / JCM 9974 / NBRC 100139 / OT-3): PH1075, Homoserine dehydrogenase (O58802; physiological direction right-to-left; experimental; PMID:26154028)
- Saccharomyces cerevisiae (strain ATCC 204508 / S288c) (Baker's yeast): HOM6, Homoserine dehydrogenase (P31116; physiological direction right-to-left; experimental; PMID:11341914)
- Sulfurisphaera tokodaii (strain DSM 16993 / JCM 10545 / NBRC 100140 / 7) (Sulfolobus tokodaii): hom, Homoserine dehydrogenase (F9VNG5; physiological direction right-to-left; experimental; PMID:29124164, PMID:29636528, PMID:35835834)
- Aspergillus nidulans (strain FGSC A4 / ATCC 38163 / CBS 112.46 / NRRL 194 / M139) (Emericella nidulans): AN2882, Homoserine dehydrogenase (Q5B998; physiological direction right-to-left; by similarity)
- Buchnera aphidicola subsp. Acyrthosiphon pisum (strain APS) (Acyrthosiphon pisum symbiotic bacterium): thrA, Bifunctional aspartokinase/homoserine dehydrogenase (P57290; physiological direction right-to-left; by similarity)
- Buchnera aphidicola subsp. Baizongia pistaciae (strain Bp): thrA, Bifunctional aspartokinase/homoserine dehydrogenase (Q89AR4; physiological direction right-to-left; by similarity)
- Buchnera aphidicola subsp. Schizaphis graminum (strain Sg): thrA, Bifunctional aspartokinase/homoserine dehydrogenase (Q8K9U9; physiological direction right-to-left; by similarity)
- Daucus carota (Wild carrot): Bifunctional aspartokinase/homoserine dehydrogenase, chloroplastic (P37142; physiological direction right-to-left; by similarity)
- Escherichia coli (strain K12): thrA, Bifunctional aspartokinase/homoserine dehydrogenase 1 (P00561; physiological direction right-to-left; by similarity); metL, Bifunctional aspartokinase/homoserine dehydrogenase 2 (P00562; physiological direction right-to-left; by similarity)
- Haemophilus influenzae (strain ATCC 51907 / DSM 11121 / KW20 / Rd): thrA, Bifunctional aspartokinase/homoserine dehydrogenase (P44505; physiological direction right-to-left; by similarity)
- Helicobacter pylori (strain ATCC 700392 / 26695) (Campylobacter pylori): hom, Homoserine dehydrogenase (P56429; physiological direction right-to-left; by similarity)
- Helicobacter pylori (strain J99 / ATCC 700824) (Campylobacter pylori J99): hom, Homoserine dehydrogenase (Q9ZL20; physiological direction right-to-left; by similarity)
- Lactococcus lactis subsp. cremoris (Streptococcus cremoris): hom, Homoserine dehydrogenase (P52985; physiological direction right-to-left; by similarity)
- Lactococcus lactis subsp. lactis (strain IL1403) (Streptococcus lactis): hom, Homoserine dehydrogenase (Q9CGD8; physiological direction right-to-left; by similarity)
- Methanocaldococcus jannaschii (strain ATCC 43067 / DSM 2661 / JAL-1 / JCM 10045 / NBRC 100440) (Methanococcus jannaschii): hom, Homoserine dehydrogenase (Q58997; physiological direction right-to-left; by similarity)
- Methylobacillus glycogenes: hom, Homoserine dehydrogenase (P37143; physiological direction right-to-left; by similarity); hom, Homoserine dehydrogenase (P37144)
- Mycobacterium bovis (strain ATCC BAA-935 / AF2122/97): hom, Homoserine dehydrogenase (P63630; physiological direction right-to-left; by similarity)
- Mycobacterium leprae (strain TN): hom, Homoserine dehydrogenase (P46806; physiological direction right-to-left; by similarity)
- Mycobacterium tuberculosis (strain ATCC 25618 / H37Rv): hom, Homoserine dehydrogenase (P9WPX1; physiological direction right-to-left; by similarity)
- Mycobacterium tuberculosis (strain CDC 1551 / Oshkosh): hom, Homoserine dehydrogenase (P9WPX0; physiological direction right-to-left; by similarity)
- Paracoccidioides brasiliensis (strain Pb18): PADG_00663, Homoserine dehydrogenase (C1G1C3; physiological direction right-to-left; by similarity)
- Pseudomonas aeruginosa (strain ATCC 15692 / DSM 22644 / CIP 104116 / JCM 14847 / LMG 12228 / 1C / PRS 101 / PAO1): hom, Homoserine dehydrogenase (P29365; physiological direction right-to-left; by similarity)
- Schizosaccharomyces pombe (strain 972 / ATCC 24843) (Fission yeast): hom6, Homoserine dehydrogenase (O94671; physiological direction right-to-left; by similarity)
- Serratia marcescens: thrA, Bifunctional aspartokinase/homoserine dehydrogenase 1 (P27725; physiological direction right-to-left; by similarity)
- Synechocystis sp. (strain ATCC 27184 / PCC 6803 / Kazusa): hom, Homoserine dehydrogenase (P52986; physiological direction right-to-left; by similarity)
- Zea mays (Maize): AKHSDH1, Bifunctional aspartokinase/homoserine dehydrogenase 1, chloroplastic (P49079; physiological direction right-to-left; by similarity); AKHSDH2, Bifunctional aspartokinase/homoserine dehydrogenase 2, chloroplastic (P49080; physiological direction right-to-left; by similarity)

Literature: PMID:11812230, PMID:4394351, PMID:4562990, PMID:3139660, PMID:16216875, PMID:1743520
